COPS3
Type: protein
Organism: Homo sapiens
Identifier: Q9UNS2
Protein name: COP9 signalosome complex subunit 3

Curated causal relations that act on it:
MLF1 (Myeloid leukemia factor 1) up-regulates COPS3 by binding.
  Evidence (PMID 15861129; Homo sapiens): As downstream elements of mlf1 leading to cell growth arrest due to p53 accumulation, we identified two factors, csn3, the third component of the cop9 signalosome (csn), and cop1, a recently characterized e3 ubiquitin ligase for p53